Enzyme class EC 3.1.1.-: Hydrolases > Acting on ester bonds > Carboxylic ester hydrolases

Members:

- EC 3.1.1.1: carboxylesterase. a carboxylic ester + H2O = an alcohol + a carboxylate + H(+)
- EC 3.1.1.2: arylesterase. a phenyl acetate + H2O = a phenol + acetate + H(+)
- EC 3.1.1.3: triacylglycerol lipase. a triacylglycerol + H2O = a diacylglycerol + a fatty acid + H(+)
- EC 3.1.1.4: phospholipase A2. a 1,2-diacyl-sn-glycero-3-phosphocholine + H2O = a 1-acyl-sn-glycero-3-phosphocholine + a fatty acid + H(+)
- EC 3.1.1.5: lysophospholipase. a 1-acyl-sn-glycero-3-phosphocholine + H2O = sn-glycerol 3-phosphocholine + a fatty acid + H(+)
- EC 3.1.1.6: acetylesterase. an acetyl ester + H2O = an aliphatic alcohol + acetate + H(+)
- EC 3.1.1.7: acetylcholinesterase. acetylcholine + H2O = choline + acetate + H(+)
- EC 3.1.1.8: cholinesterase. an acylcholine + H2O = a carboxylate + choline + H(+)
- EC 3.1.1.9: Deleted entry
- EC 3.1.1.10: tropinesterase. atropine + H2O = tropate + tropine + H(+)
- EC 3.1.1.11: pectinesterase. [(1->4)-alpha-D-galacturonosyl methyl ester](n) + n H2O = [(1->4)-alpha-D-galacturonosyl](n) + n methanol + n H(+)
- EC 3.1.1.12: Transferred entry: 3.1.1.1 (carboxylesterase)
- EC 3.1.1.13: sterol esterase. a sterol ester + H2O = a sterol + a fatty acid + H(+)
- EC 3.1.1.14: chlorophyllase. a chlorophyll + H2O = a chlorophyllide + phytol + H(+)
- EC 3.1.1.15: L-arabinonolactonase. L-arabinono-1,4-lactone + H2O = L-arabinonate + H(+)
- EC 3.1.1.16: Transferred entry: 3.1.1.24 (3-oxoadipate enol-lactonase) and 5.3.3.4 (muconolactone Delta-isomerase)
- EC 3.1.1.17: gluconolactonase. D-glucono-1,5-lactone + H2O = D-gluconate + H(+)
- EC 3.1.1.18: Transferred entry: 3.1.1.17 (gluconolactonase)
- EC 3.1.1.19: uronolactonase. D-glucurono-6,2-lactone + H2O = D-glucuronate + H(+)
- EC 3.1.1.20: tannase. digallate + H2O = 2 3,4,5-trihydroxybenzoate + H(+)
- EC 3.1.1.21: Deleted entry
- EC 3.1.1.22: hydroxybutyrate-dimer hydrolase. (3R)-hydroxybutanoate dimer + H2O = 2 (R)-3-hydroxybutanoate + H(+)
- EC 3.1.1.23: acylglycerol lipase. Hydrolyzes glycerol monoesters of long-chain fatty acids
- EC 3.1.1.24: 3-oxoadipate enol-lactonase. (4,5-dihydro-5-oxofuran-2-yl)-acetate + H2O = 3-oxoadipate + H(+)
- EC 3.1.1.25: 1,4-lactonase. a 1,4-lactone + H2O = a 4-hydroxyacid + H(+)
- EC 3.1.1.26: galactolipase. a 1,2-diacyl-3-O-(beta-D-galactosyl)-sn-glycerol + 2 H2O = 3-beta-D-galactosyl-sn-glycerol + 2 a fatty acid + 2 H(+)
- EC 3.1.1.27: 4-pyridoxolactonase. 4-pyridoxolactone + H2O = 4-pyridoxate + H(+)
- EC 3.1.1.28: acylcarnitine hydrolase. an O-acyl-(R)-carnitine + H2O = (R)-carnitine + a fatty acid + H(+)
- EC 3.1.1.29: peptidyl-tRNA hydrolase. an N-acyl-L-alpha-aminoacyl-tRNA + H2O = an N-acyl-L-amino acid + a tRNA + H(+)
- EC 3.1.1.30: D-arabinonolactonase. D-arabinono-1,4-lactone + H2O = D-arabinonate + H(+)
- EC 3.1.1.31: 6-phosphogluconolactonase. 6-phospho-D-glucono-1,5-lactone + H2O = 6-phospho-D-gluconate + H(+)
- EC 3.1.1.32: phospholipase A1. a 1,2-diacyl-sn-glycero-3-phosphocholine + H2O = a 2-acyl-sn-glycero-3-phosphocholine + a fatty acid + H(+)
- EC 3.1.1.33: 6-acetylglucose deacetylase. 6-acetyl-D-glucose + H2O = D-glucose + acetate + H(+)
- EC 3.1.1.34: lipoprotein lipase. a triacylglycerol + H2O = a diacylglycerol + a fatty acid + H(+)
- EC 3.1.1.35: dihydrocoumarin hydrolase. 3,4-dihydrocoumarin + H2O = 3-(2-hydroxyphenyl)propanoate + H(+)
- EC 3.1.1.36: limonin-D-ring-lactonase. limonin + 2 H2O = limonoate + 2 H(+)
- EC 3.1.1.37: steroid-lactonase. testololactone + H2O = testolate + H(+)
- EC 3.1.1.38: triacetate-lactonase. triacetate lactone + H2O = 3,5-dioxohexanoate + H(+)
- EC 3.1.1.39: actinomycin lactonase. actinomycin + H2O = actinomycinic monolactone
- EC 3.1.1.40: orsellinate-depside hydrolase. o-orsellinate depside + H2O = 2 orsellinate + H(+)
- EC 3.1.1.41: cephalosporin-C deacetylase. cephalosporin C + H2O = deacetylcephalosporin C + acetate + H(+)
- EC 3.1.1.42: chlorogenate hydrolase. chlorogenate + H2O = L-quinate + (E)-caffeate + H(+)
- EC 3.1.1.43: alpha-amino-acid esterase. an alpha-amino acid ester + H2O = an alpha-amino acid + an alcohol + H(+)
- EC 3.1.1.44: 4-methyloxaloacetate esterase. oxaloacetate 4-methyl ester + H2O = methanol + oxaloacetate + H(+)
- EC 3.1.1.45: carboxymethylenebutenolidase. 2-(5-oxo-2,5-dihydrofuran-2-ylidene)acetate + H2O = 4-oxohex-2-enedioate + H(+)
- EC 3.1.1.46: deoxylimonate A-ring-lactonase. deoxylimonoate + H2O = deoxylimononate D-ring-lactone + H(+)
- EC 3.1.1.47: 1-alkyl-2-acetylglycerophosphocholine esterase. a 1-O-alkyl-2-acetyl-sn-glycero-3-phosphocholine + H2O = a 1-O-alkyl-sn-glycero-3-phosphocholine + acetate + H(+)
- EC 3.1.1.48: fusarinine-C ornithinesterase. an N(5)-acyl-L-ornithine ester + H2O = an N(5)-acyl-L-ornithine + an alcohol + H(+)
- EC 3.1.1.49: sinapine esterase. O-sinapoylcholine + H2O = (E)-sinapate + choline + H(+)
- EC 3.1.1.50: wax-ester hydrolase. a long-chain alcohol wax ester + H2O = a long chain fatty alcohol + a long-chain fatty acid + H(+)
- EC 3.1.1.51: phorbol-diester hydrolase. phorbol 12,13-dibutanoate + H2O = phorbol 13-butanoate + butanoate + H(+)
- EC 3.1.1.52: phosphatidylinositol deacylase. a 1,2-diacyl-sn-glycero-3-phospho-(1D-myo-inositol) + H2O = a 1-acyl-sn-glycero-3-phospho-(1D-myo-inositol) + a fatty acid + H(+)
- EC 3.1.1.53: sialate O-acetylesterase. (1) N-acetyl-9-O-acetylneuraminate + H2O = N-acetylneuraminate + acetate + H(+). (2) N-acetyl-4-O-acetylneuraminate + H2O = N-acetylneuraminate + acetate + H(+)
- EC 3.1.1.54: acetoxybutynylbithiophene deacetylase. 5-(4-acetoxybut-1-ynyl)-2,2'-bithiophene + H2O = 5-(4-hydroxy-but-1-ynyl)-2,2'-bithiophene + acetate + H(+)
- EC 3.1.1.55: acetylsalicylate deacetylase. acetylsalicylate + H2O = salicylate + acetate + H(+)
- EC 3.1.1.56: methylumbelliferyl-acetate deacetylase. 4-methylumbelliferyl acetate + H2O = 4-methylumbelliferone + acetate + H(+)
- EC 3.1.1.57: 2-pyrone-4,6-dicarboxylate lactonase. 2-oxo-2H-pyran-4,6-dicarboxylate + H2O = (1E)-4-oxobut-1-ene-1,2,4-tricarboxylate + H(+)
- EC 3.1.1.58: N-acetylgalactosaminoglycan deacetylase. N-acetyl-D-galactosaminoglycan + H2O = D-galactosaminoglycan + acetate
- EC 3.1.1.59: juvenile-hormone esterase. (1) juvenile hormone I + H2O = juvenile hormone I carboxylate + methanol + H(+). (2) juvenile hormone III + H2O = juvenile hormone III carboxylate + methanol + H(+)
- EC 3.1.1.60: bis(2-ethylhexyl)phthalate esterase. bis(2-ethylhexyl)phthalate + H2O = 2-ethylhexan-1-ol + 2-ethylhexyl phthalate + H(+)
- EC 3.1.1.61: protein-glutamate methylesterase. [protein]-L-glutamate 5-O-methyl ester + H2O = L-glutamyl-[protein] + methanol + H(+)
- EC 3.1.1.62: Transferred entry: 3.5.1.47 (N-acetyldiaminopimelate deacetylase)
- EC 3.1.1.63: 11-cis-retinyl-palmitate hydrolase. 11-cis-retinyl hexadecanoate + H2O = 11-cis-retinol + hexadecanoate + H(+)
- EC 3.1.1.64: retinoid isomerohydrolase. an all-trans-retinyl ester + H2O = 11-cis-retinol + a fatty acid + H(+)
- EC 3.1.1.65: L-rhamnono-1,4-lactonase. L-rhamnono-1,4-lactone + H2O = L-rhamnonate + H(+)
- EC 3.1.1.66: 5-(3,4-diacetoxybut-1-ynyl)-2,2'-bithiophene deacetylase. 5-(3,4-diacetoxybut-1-ynyl)-2,2'-bithiophene + H2O = 5-(3-hydroxy-4-acetoxybut-1-ynyl)-2,2'-bithiophene + acetate + H(+)
- EC 3.1.1.67: fatty-acyl-ethyl-ester synthase. a long-chain fatty acyl ethyl ester + H2O = a long-chain fatty acid + ethanol + H(+)
- EC 3.1.1.68: xylono-1,4-lactonase. D-xylono-1,4-lactone + H2O = D-xylonate + H(+)
- EC 3.1.1.69: Transferred entry: 3.5.1.89 (N-acetylglucosaminylphosphatidylinositol deacetylase)
- EC 3.1.1.70: cetraxate benzylesterase. benzyl cetraxate + H2O = cetraxate + benzyl alcohol + H(+)
- EC 3.1.1.71: acetylalkylglycerol acetylhydrolase. a 1-O-alkyl-2-acetyl-sn-glycerol + H2O = a 1-O-alkyl-sn-glycerol + acetate + H(+)
- EC 3.1.1.72: acetylxylan esterase. Deacetylation of xylans and xylo-oligosaccharides
- EC 3.1.1.73: feruloyl esterase. feruloyl-polysaccharide + H2O = ferulate + polysaccharide
- EC 3.1.1.74: cutinase. cutin + H2O = cutin monomers
- EC 3.1.1.75: poly(3-hydroxybutyrate) depolymerase. (1) [(3R)-hydroxybutanoate](n) + H2O = [(3R)-hydroxybutanoate](n-1) + (R)-3-hydroxybutanoate + H(+). (2) [(3R)-hydroxybutanoate](n) + H2O = [(3R)-hydroxybutanoate](n-2) + (3R)-hydroxybutanoate dimer + H(+). (3) [(3R)-hydroxybutanoate](n) + H2O = [(3R)-hydroxybutanoate](n-3) + (3R)-hydroxybutanoate trimer + H(+). (4) [(3R)-hydroxybutanoate](n) + H2O = [(3R)-hydroxybutanoate](n-4) + (3R)-hydroxybutanoate tetramer + H(+). (5) [(3R)-hydroxybutanoate](n) + H2O = [(3R)-hydroxybutanoate](n-5) + (3R)-hydroxybutanoate pentamer + H(+)
- EC 3.1.1.76: poly(3-hydroxyoctanoate) depolymerase. Hydrolyzes the polyester poly{oxycarbonyl[(R)-2-pentylethylene]} to oligomers
- EC 3.1.1.77: acyloxyacyl hydrolase. a 3-(acyloxy)acyl derivative of bacterial toxin + H2O = a 3-hydroxyacyl derivative of bacterial toxin + a fatty acid + H(+)
- EC 3.1.1.78: polyneuridine-aldehyde esterase. polyneuridine aldehyde + H2O = 16-epivellosimine + methanol + CO2
- EC 3.1.1.79: hormone-sensitive lipase. (1) a diacylglycerol + H2O = a monoacylglycerol + a fatty acid + H(+). (2) a triacylglycerol + H2O = a diacylglycerol + a fatty acid + H(+). (3) a monoacylglycerol + H2O = glycerol + a fatty acid + H(+)
- EC 3.1.1.80: acetylajmaline esterase. (1) 17-O-acetylajmaline + H2O = ajmaline + acetate + H(+). (2) 17-O-acetylnorajmaline + H2O = norajmaline + acetate + H(+)
- EC 3.1.1.81: quorum-quenching N-acyl-homoserine lactonase. an N-acyl-L-homoserine lactone + H2O = an N-acyl-L-homoserine + H(+)
- EC 3.1.1.82: pheophorbidase. pheophorbide a + H2O + H(+) = pyropheophorbide a + methanol + CO2
- EC 3.1.1.83: monoterpene epsilon-lactone hydrolase. (1) 4-isopropenyl-7-methyloxepan-2-one + H2O = 6-hydroxy-3-isopropenylheptanoate + H(+). (2) 7-isopropyl-4-methyloxepan-2-one + H2O = 6-hydroxy-3,7-dimethyloctanoate + H(+)
- EC 3.1.1.84: cocaine esterase. cocaine + H2O = ecgonine methyl ester + benzoate + H(+)
- EC 3.1.1.85: pimeloyl-[acyl-carrier protein] methyl ester esterase. 6-carboxyhexanoyl-[ACP] methyl ester + H2O = 6-carboxyhexanoyl-[ACP] + methanol + H(+)
- EC 3.1.1.86: rhamnogalacturonan acetylesterase. Hydrolytic cleavage of 2-O-acetyl- or 3-O-acetyl groups of alpha-D-galacturonic acid in rhamnogalacturonan I
- EC 3.1.1.87: fumonisin B1 esterase. fumonisin B1 + 2 H2O = (2S,3S,5R,10R,12S,14S,15R,16R)-2-amino-12,16-dimethylicosane-3,5,10,14,15-pentol + 2 tricarballylate + 2 H(+)
- EC 3.1.1.88: pyrethroid hydrolase. (-)-trans-permethrin + H2O = (3-phenoxyphenyl)methanol + (1S,3R)-3-(2,2-dichlorovinyl)-2,2-dimethylcyclopropanecarboxylate + H(+)
- EC 3.1.1.89: protein phosphatase methylesterase-1. [phosphatase 2A protein]-C-terminal L-leucine methyl ester + H2O = [phosphatase 2A protein]-C-terminal L-leucine + methanol + H(+)
- EC 3.1.1.90: all-trans-retinyl ester 13-cis isomerohydrolase. an all-trans-retinyl ester + H2O = 13-cis-retinol + a fatty acid + H(+)
- EC 3.1.1.91: 2-oxo-3-(5-oxofuran-2-ylidene)propanoate lactonase. 2-oxo-3-(5-oxofuran-2-ylidene)propanoate + H2O = 3-maleylpyruvate + H(+)
- EC 3.1.1.92: 4-sulfomuconolactone hydrolase. 4-sulfomuconolactone + H2O = maleylacetate + sulfite + 2 H(+)
- EC 3.1.1.93: mycophenolic acid acyl-glucuronide esterase. mycophenolic acid O-acyl-beta-D-glucuronide + H2O = mycophenolate + D-glucuronate + H(+)
- EC 3.1.1.94: versiconal hemiacetal acetate esterase. (1) (2S,3S)-versiconal hemiacetal acetate + H2O = (2S-3S)-versiconal hemiacetal + acetate + H(+). (2) (3S)-versiconol acetate + H2O = (S)-versiconol + acetate + H(+)
- EC 3.1.1.95: aclacinomycin methylesterase. aclacinomycin T + H2O = 15-demethylaclacinomycin T + methanol
- EC 3.1.1.96: D-aminoacyl-tRNA deacylase. (1) a D-aminoacyl-tRNA + H2O = a tRNA + a D-alpha-amino acid + H(+). (2) glycyl-tRNA(Ala) + H2O = tRNA(Ala) + glycine + H(+)
- EC 3.1.1.97: methylated diphthine methylhydrolase. diphthine methyl ester-[translation elongation factor 2] + H2O = diphthine-[translation elongation factor 2] + methanol + H(+)
- EC 3.1.1.98: [Wnt protein] O-palmitoleoyl-L-serine hydrolase. [Wnt protein]-O-(9Z)-hexadecenoyl-L-serine + H2O = [Wnt protein]-L-serine + (9Z)-hexadecenoate + H(+)
- EC 3.1.1.99: 6-deoxy-6-sulfogluconolactonase. 6-deoxy-6-sulfo-D-glucono-1,5-lactone + H2O = 6-deoxy-6-sulfo-D-gluconate + H(+)
- EC 3.1.1.100: chlorophyllide a hydrolase. chlorophyllide a + H2O + H(+) = 8-ethyl-12-methyl-3-vinylbacteriochlorophyllide d + methanol + CO2
- EC 3.1.1.101: poly(ethylene terephthalate) hydrolase. (ethylene terephthalate)(n) + H2O = (ethylene terephthalate)(n-1) + 4-[(2-hydroxyethoxy)carbonyl]benzoate + H(+)
- EC 3.1.1.102: mono(ethylene terephthalate) hydrolase. 4-[(2-hydroxyethoxy)carbonyl]benzoate + H2O = terephthalate + ethylene glycol + H(+)
- EC 3.1.1.103: teichoic acid D-alanine hydrolase. [(4-D-Ala)-(2-GlcNAc)-Rib-ol-P]n-[Gro-P]m-beta-D-ManNAc-(1->4)-alpha-D-GlcNAc-P-peptidoglycan + n H2O = [(2-GlcNAc)-Rib-ol-P]n-[Gro-P]m-beta-D-ManNAc-(1->4)-alpha-D-GlcNAc-P-peptidoglycan + n D-alanine
- EC 3.1.1.104: 5-phospho-D-xylono-1,4-lactonase. (1) D-xylono-1,4-lactone 5-phosphate + H2O = 5-phospho-D-xylonate + H(+). (2) L-arabino-1,4-lactone 5-phosphate + H2O = 5-phospho-L-arabinonate + H(+)
- EC 3.1.1.105: 3-O-acetylpapaveroxine carboxylesterase. 3-O-acetylpapaveroxine + H2O = narcotine hemiacetal + acetate + H(+)
- EC 3.1.1.106: O-acetyl-ADP-ribose deacetylase. (1) 3''-O-acetyl-ADP-D-ribose + H2O = ADP-D-ribose + acetate + H(+). (2) 2''-O-acetyl-ADP-D-ribose + H2O = ADP-D-ribose + acetate + H(+)
- EC 3.1.1.107: apo-salmochelin esterase. (1) enterobactin + H2O = N-(2,3-dihydroxybenzoyl)-L-serine trimer. (2) triglucosyl-enterobactin + H2O = [N-(C-5-[deoxy-beta-D-glucosyl]-2,3-dihydroxybenzoyl)-L-serine]3 + H(+). (3) diglucosyl-enterobactin + H2O = N-(2,3-dihydroxybenzoyl)-L-seryl-[N-(C-5-[deoxy-beta-D-glucosyl]-2,3-dihydroxybenzoyl)-L-serine]2 + H(+). (4) monoglucosyl-enterobactin + H2O = [N-(2,3-dihydroxybenzoyl)-L-seryl]2-N-(C-5-[deoxy-beta-D-glucosyl]-2,3-dihydroxybenzoyl)-L-serine + H(+)
- EC 3.1.1.108: iron(III) enterobactin esterase. Fe(III)-enterobactin + 3 H2O + H(+) = Fe(III)-[N-(2,3-dihydroxybenzoyl)-L-serine] + 2 N-(2,3-dihydroxybenzoyl)-L-serine
- EC 3.1.1.109: iron(III) salmochelin esterase. (1) Fe(III)-di(C-5-deoxy-beta-D-glucosyl)-enterobactin + H2O = Fe(III)-{N-(2,3-dihydroxybenzoyl)-L-seryl-[N-(C-5-[deoxy-beta-D-glucosyl]-2,3-dihydroxybenzoyl)-L-serine]2} + H(+). (2) Fe(III)-C-5-deoxy-beta-D-glucosyl-enterobactin + H2O = Fe(III)-{di[N-(2,3-dihydroxybenzoyl)-L-seryl]-N-(C-5-[deoxy-beta-D-glucosyl]-2,3-dihydroxybenzoyl)-L-serine} + H(+). (3) Fe(III)-{N-(2,3-dihydroxybenzoyl)-L-seryl-[N-(C-5-[deoxy-beta-D-glucosyl]-2,3-dihydroxybenzoyl)-L-serine]2} + H2O + H(+) = Fe(III)-[N-(C-5-[deoxy-beta-D-glucosyl]-2,3-dihydroxybenzoyl)-L-serine]2 + N-(2,3-dihydroxybenzoyl)-L-serine. (4) Fe(III)-{N-(2,3-dihydroxybenzoyl)-L-seryl-[N-(C-5-[deoxy-beta-D-glucosyl]-2,3-dihydroxybenzoyl)-L-serine]2} + H2O + H(+) = Fe(III)-{N-(2,3-dihydroxybenzoyl)-L-seryl-N-(C-5-[deoxy-beta-D-glucosyl]-2,3-dihydroxybenzoyl)-L-serine} + N-(C-5-[deoxy-beta-D-glucosyl]-2,3-dihydroxybenzoyl)-L-serine. (5) Fe(III)-{di[N-(2,3-dihydroxybenzoyl)-L-seryl]-N-(C-5-[deoxy-beta-D-glucosyl]-2,3-dihydroxybenzoyl)-L-serine} + H2O + H(+) = Fe(III)-{N-(2,3-dihydroxybenzoyl)-L-seryl-N-(C-5-[deoxy-beta-D-glucosyl]-2,3-dihydroxybenzoyl)-L-serine} + N-(2,3-dihydroxybenzoyl)-L-serine. (6) Fe(III)-[N-(C-5-[deoxy-beta-D-glucosyl]-2,3-dihydroxybenzoyl)-L-serine]2 + H2O + H(+) = Fe(III)-[N-(C-5-[deoxy-beta-D-glucosyl]-2,3-dihydroxybenzoyl)-L-serine] + N-(C-5-[deoxy-beta-D-glucosyl]-2,3-dihydroxybenzoyl)-L-serine
- EC 3.1.1.110: xylono-1,5-lactonase. D-xylono-1,5-lactone + H2O = D-xylonate + H(+)
- EC 3.1.1.111: phosphatidylserine sn-1 acylhydrolase. (1) a 1,2-diacyl-sn-glycero-3-phospho-L-serine + H2O = a 2-acyl-sn-glycero-3-phospho-L-serine + a fatty acid + H(+). (2) a 1-acyl-sn-glycero-3-phospho-L-serine + H2O = sn-glycero-3-phospho-L-serine + a fatty acid + H(+)
- EC 3.1.1.112: isoamyl acetate esterase. 3-methylbutyl acetate + H2O = 3-methylbutan-1-ol + acetate + H(+)
- EC 3.1.1.113: ethyl acetate hydrolase. ethyl acetate + H2O = ethanol + acetate + H(+)
- EC 3.1.1.114: methyl acetate hydrolase. methyl acetate + H2O = methanol + acetate + H(+)
- EC 3.1.1.115: D-apionolactonase. D-apionolactone + H2O = D-apionate + H(+)
- EC 3.1.1.116: sn-1-specific diacylglycerol lipase. a 1,2-diacyl-sn-glycerol + H2O = a 2-acylglycerol + a fatty acid + H(+)
- EC 3.1.1.117: (4-O-methyl)-D-glucuronate--lignin esterase. a 4-O-methyl-alpha-D-glucuronosyl ester derivative + H2O = 4-O-methyl-alpha-D-glucuronate derivative + an alcohol + H(+)
- EC 3.1.1.118: phospholipid sn-1 acylhydrolase. (1) a 1,2-diacyl-sn-glycero-3-phospho-(1D-myo-inositol) + H2O = a 2-acyl-sn-glycero-3-phospho-D-myo-inositol + a fatty acid + H(+). (2) a 1,2-diacyl-sn-glycero-3-phosphate + H2O = a 2-acyl-sn-glycerol 3-phosphate + a fatty acid + H(+)
- EC 3.1.1.119: Deleted entry
- EC 3.1.1.120: L-fucono-1,5-lactonase. L-fucono-1,5-lactone + H2O = L-fuconate + H(+)
- EC 3.1.1.121: ergosteryl-3beta-O-L-aspartate hydrolase. 1-(ergostan-3beta-yl)-L-aspartate + H2O = ergosterol + L-aspartate + H(+)
- EC 3.1.1.122: carbendazim hydrolysing esterase. carbendazim + H2O = 2-aminobenzimidazole + methanol + CO2
- EC 3.1.1.123: dehydropreakuammicine esterase. 17-dehydropreakuammicine + H2O = norfluorocurarine + methanol + CO2
- EC 3.1.1.124: ellagitannin acyl hydrolase. punicalagin = punicalin + ellagic acid
- EC 3.1.1.125: 6-deoxy-6-sulfo-D-galactonolactonase. 6-deoxy-6-sulfo-D-galactono-1,5-lactone + H2O = 6-deoxy-6-sulfo-D-galactonate + H(+)
- EC 3.1.1.n1: Transferred entry: 3.5.1.103 (N-acetyl-1-D-myo-inositol-2-amino-2-deoxy-alpha-D-glucopyranoside deacetylase)
- EC 3.1.1.n2: protein-S-isoprenylcysteine alpha-carbonyl methylesterase. [protein]-C-terminal S-[(2E,6E)-farnesyl]-L-cysteine methyl ester + H2O = [protein]-C-terminal S-[(2E,6E)-farnesyl]-L-cysteine + methanol + H(+)
